Curated chemical-gene interactions, Comparative Toxicogenomics Database
Organism: Rattus norvegicus

Interactions in context:
- [Apigenin results in decreased activity of SLC16A1 protein] which results in decreased uptake of the compound (PMID 17108059)
- [biochanin A results in decreased activity of SLC16A1 protein] which results in decreased uptake of the compound (PMID 17108059)
- [chrysin results in decreased activity of SLC16A1 protein] which results in decreased uptake of the compound (PMID 17108059)
- [diosmetin results in decreased activity of SLC16A1 protein] which results in decreased uptake of the compound (PMID 17108059)
- [fisetin results in decreased activity of SLC16A1 protein] which results in decreased uptake of the compound (PMID 17108059)
- [Genistein results in decreased activity of SLC16A1 protein] which results in decreased uptake of the compound (PMID 17108059)
- [hesperetin results in decreased activity of SLC16A1 protein] which results in decreased uptake of the compound (PMID 17108059)
- [kaempferol results in decreased activity of SLC16A1 protein] which results in decreased uptake of the compound (PMID 17108059)
- [[Luteolin co-treated with Phloretin] results in decreased activity of SLC16A1 protein] which results in decreased uptake of the compound (PMID 17108059)
- [Luteolin results in decreased activity of SLC16A1 protein] which results in decreased uptake of the compound (PMID 17108059)
- [morin results in decreased activity of SLC16A1 protein] which results in decreased uptake of the compound (PMID 17108059)
- [naringenin results in decreased activity of SLC16A1 protein] which results in decreased uptake of the compound (PMID 17108059)
- [Phloretin results in decreased activity of SLC16A1 protein] which results in decreased uptake of the compound (PMID 17108059)
- [Quercetin results in decreased activity of SLC16A1 protein] which results in decreased uptake of the compound (PMID 17108059)

Compound: Sodium Oxybate (MeSH D012978)
